Candidate Homo sapiens genes, from OCR of the figure and alias matching: EGF, AR, BTC, JUN, SHE, ERBB4, MTOR, BAD, CBL, TRG

Caption: The RPKM values are shown as follows. Green circle: RPKM value is larger than 15; yellow circle: RPKM value is between 3 and 15; red circle: RPKM value is between 1 and 3; blue cross: transcription value is under detection limit; blue line: potential preferred signaling based on transcript levels.
Paper: Genome wide proteomics of ERBB2 and EGFR and other oncogenic pathways in inflammatory breast cancer. Emma Yue Zhang, et al. J Proteome Res. ;12(6):2805-2817. PMC4142215, Figure 1
Pathway figure: Genome wide proteomics of ERBB2 and EGFR and other oncogenic pathways in inflammatory breast cancer
